Pathway figure: Transcriptome Profiling and Molecular Pathway Analysis of Genes in Association with Salinity Adaptation in Nile Tilapia Oreochromis niloticus
Paper: Transcriptome Profiling and Molecular Pathway Analysis of Genes in Association with Salinity Adaptation in Nile Tilapia Oreochromis niloticus . Zhixin Xu, et al. PLoS One. 2015;10(8):e0136506. PMC4548949, Fig 3
Possible Homo sapiens genes, matched automatically to the figure's text: LCT, GDA, TH, GCK, DTYMK, FHIT, GPI, POLE4, PRODH, DCTD, CKM, GATM, TPM3, AOC1, TNNT2, ARG2, ACTC1, OTC, PLB1, MYL4, ODC1, PPARA, THBS1, LIPG, FASN, DGAT2, ACACA, THBS2, TNC, DLAT, DGKZ, LPL, FLNC, JUN, PLD1, ACLY, PHOSPHO1, ESR2, IRS2

Caption: (A): glucose utilization; (B): nucleotide metabolism; (C): protein and amino acid metabolism; (D): cytoskeleton; (E): oxidative stress; (F): PI3K signaling pathways; (G): lipid and glycerophospholipid metabolism. The red ball represents the up-regulated genes, while the green ball represents the down-regulated genes. The connections of genes were generated from the data analysis consisting of GO analysis and KEGG pathway. The solid lines represent the relationships between genes. The dashed lines represent the genes that have an indirect effect. The arrow represents activation. The flathead represents suppression. ‘a’ represents activation; ‘b’ represents binding; and ‘c’ represents compound. The abbreviation ‘dep’ represents phosphorylation; ‘dis’ represents dissociation; and ‘inh’ represents inhibition.
